Curated model of A. baumannii ATCC 19606 (BioModels MODEL2406250008): Taurine and hypotaurine metabolism; rn00920 Sulfur metabolism
Organism: Acinetobacter baumannii ATCC 19606 = CIP 70.34 = JCM 6841
1 reaction and 1 gene.

- Taurine + 2-Oxoglutarate + Oxygen -> Sulfite + Aminoacetaldehyde + Succinate + CO2 in the cytoplasm. Taurine, 2-oxoglutarate:O2 oxidoreductase (sulfite-forming) (EC 1.14.11.17), encoded by PROKKA_03232.